Reaction: 1,2-Diacyl-sn-glycerol(14:0/16:0) + phosphate = 1-tetradecanoyl-2-hexadecanoyl-sn-glycerol-3-phosphate + H2O
Not balanced or not checked.

The same reaction in each source database:
- BiGG: Phosphate + 1,2-Diacyl-sn-glycerol(14:0/16:0) = H2O H2O + 1-tetradecanoyl-2-hexadecanoyl-sn-glycerol-3-phosphate

Names: Phosphatidate phosphatase (14:0/16:0); Phosphatidate phosphatase(14:0/16:0) chloroplast

Source identifiers: BiGG PAPA_MYRS_PALM_c, BiGG PAPA_MYRS_PALM_h
MetaNetX MNXR160278
